A biochemical reaction

## Equation
Palmitoyl-CoA + Myelin proteolipid <=> CoA + Myelin proteolipid O-palmitoylprotein

## Compounds
CoA (C00010, C21H36N7O16P3S)
Palmitoyl-CoA (C00154, C37H66N7O17P3S)
Myelin proteolipid (C02706, C4H6N2O3R2)
Myelin proteolipid O-palmitoylprotein (C04386, C20H36N2O4R2)

## Substrate-product pairs
CoA / Palmitoyl-CoA (RC00004)
Myelin proteolipid / Myelin proteolipid O-palmitoylprotein (RC00041)

The reaction described above: palmitoyl-CoA:myelin-proteolipid O-palmitoyltransferase
KEGG reaction R04022

## Enzymes
[myelin-proteolipid] O-palmitoyltransferase (EC 2.3.1.100)
